The two different benzoate pathways in LB400
Growth Substrate- and Phase-Specific Expression of Biphenyl, Benzoate, and C1 Metabolic Pathways in Burkholderia xenovorans LB400. V. J. Denef, et al. J Bacteriol. 2005 Dec;187(23):7996-8005. PMC1291281, F1

(A) The two different benzoate pathways in LB400. The benzoyl-CoA pathway is present in two copies: one on the chromosome (boxC) and one on the megaplasmid (boxM). Proteins that have been linked with a particular reaction are indicated. For proteins identified in this study, molecular weight-corrected normalized volumes are given for each of five physiological states: Succ-ML; Benz-ML; Benz-TP; Biph-ML; and Biph-TP. A value of 0 means the protein spot was not detected in that condition. LR indicates poor resolution in the area where that spot was expected. (B) The biphenyl pathway in LB400. The full protein names are as follows: BCL, benzoate-CoA ligase; BoxBA, benzoyl-CoA oxygenase/reductase; BoxC, benzoyl-CoA-dihydrodiol lyase; ADH, aldehyde dehydrogenase; BenABC, benzoate 1,2-dioxygenase (large, small, and reductase subunits); BenD, cis-1,2-dihydroxycyclohexa-3,5-diene-1-carboxylate dehydrogenase; CatA, catechol 1,2-dioxygenase; CatB, muconate cycloisomerase; CatC, muconolactone δ-isomerase; PcaD, 3-oxoadipate enol-lactonase; PcaIJ, 3-oxoadipate CoA-transferase subunits A and B; PcaF, β-ketoadipyl-CoA thiolase; BphAEFG, biphenyl dioxygenase (large, small, ferredoxin, and ferredoxin reductase subunits); BphB, biphenyldihydrodiol dehydrogenase; BphC, 2,3-dihydroxybiphenyl 1,2-dioxygenase; BphD, 2-hydroxy-6-oxo-6-phenylhexa-2,4-dienoate hydrolase; BphH, 2-hydroxypenta-2,4-dienoate hydratase; BphI, 4-hydroxy-2-oxovalerate aldolase; and BphJ, acetaldehyde dehydrogenase.
